Reaction catalysed:
- ATP + H2O + a dynein associated with a microtubule at position (n) = ADP + phosphate + a dynein associated with a microtubule at position (n-1, toward the minus end)

This is EC 5.6.1.2, dynein ATPase.
Other names: dynein adenosine 5'-triphosphatase
Class: Isomerases (EC 5.-.-.-) > Isomerases altering macromolecular conformation (EC 5.6.-.-) > Enzymes altering polypeptide conformation or assembly (EC 5.6.1.-)
Comments:
- A multisubunit protein complex associated with microtubules.
- Hydrolysis of ATP provides energy for the movement of organelles (endosomes, lysosomes, mitochondria) along microtubules to the centrosome toward the microtubule's minus end.
- It also functions in the movement of eukaryotic flagella and cilia.
- It consists of two heavy chains (about 500 kDa), three-four intermediate chains (about 70 kDa) and four light chains (about 50 kDa).
- Formerly EC 3.6.1.33 and EC 3.6.4.2.
